MNXR159124: Lecithin-Cholesterol Acyltransferase, Formation of 1-Docosatetraenoylglycerophosphocholine (Delta 7, 10, 13, 16)

Reaction: Cholesterol ester (from FULLR2) + 1-Docosatetraenoylglycerophosphocholine (Delta 7, 10, 13, 16), Sn1-Lpc (22:4) = cholesterol + phosphatidylcholine(1+)
Not balanced or not checked.

The same reaction in each source database:
- BiGG LCAT36e (Lecithin-Cholesterol Acyltransferase, Formation of 1-Docosatetraenoylglycerophosphocholine (Delta 7, 10, 13, 16)): Cholesterol ester (from FULLR2) + 1-Docosatetraenoylglycerophosphocholine (Delta 7, 10, 13, 16), Sn1-Lpc (22:4) = Chsterol c + Phosphatidylcholine (homo sapiens)
